a 2'-deoxyadenosine in single-stranded DNA (cpd43233) in ModelSEED biochemistry

Formed in:
- O2 + 2-Oxoglutarate + an N(1)-methyl-2'-deoxyadenosine in single-stranded DNA <=> CO2 + Succinate + Formaldehyde + H+ + a 2'-deoxyadenosine in single-stranded DNA (rxn56922)
- O2 + 2-Oxoglutarate + an N(1)-ethyl-2'-deoxyadenosine in single-stranded DNA <=> CO2 + Succinate + H+ + Acetaldehyde + a 2'-deoxyadenosine in single-stranded DNA (rxn56923)
- H2O + O2 + 2-Oxoglutarate + a 1,N(6)-etheno-2'-deoxyadenosine in single-stranded DNA <=> CO2 + Succinate + Glyoxal + a 2'-deoxyadenosine in single-stranded DNA (rxn56924)